Relations of Homo sapiens MICOS10P1 in Comparative Toxicogenomics Database, through Pathway Commons
Gene-to-gene relations here were derived automatically, often by joining two papers through a shared chemical. They need not mean that one gene acts on the other.

MICOS10P1 has its expression controlled by NOG [PMID 27188386].
MICOS10P1 is affected by Lactic Acid [PMID 30851411]; butanal [PMID 26079696]; dorsomorphin [PMID 27188386]; methylmercury chloride [PMID 28001369]; valproic acid [PMID 23179753, 26272509, 27188386].